New Insights on the Early Interaction Between Typhoid and Non-typhoid Salmonella Serovars and the Host Cells
New Insights on the Early Interaction Between Typhoid and Non-typhoid Salmonella Serovars and the Host Cells. Bárbara M. Schultz, et al. Front Microbiol. 2021;12:647044. PMC8282409, F2

Immune response against S. Typhimurium in human cells. (A) LPS dependent NLRP3 inflammasome induce the caspase 4/5 dependent pyroptosis. Further, the IFN-γ primed macrophages generate the same dependent pyroptosis process, but with the activation of GBP1. (B) In macrophages Ssal, an effector protein secreted by TTSS-2, can inhibit the activation of NLRC4 by the NAIP proteins. (C) IL-10 regulate the production of PGE2 and the production of IL-1β dependent of NLRC4 inflammasome. (D) NKT cells are able to recognize S. Typhimurium possible by TLR 10, which by a non-identify pathway lead the secretion of IFN-γ that activate monocytes. (E) It is still unknown how MAIT cells are activated. When are activated, they can recognize infected DC, IEC, and B cells and secrete granzyme. However, the S. Typhimurium inside SCV can avoid the load into MR-1 and in this sense avoid the recognition by MAIT cells as well.

Candidate Homo sapiens genes, from OCR of the figure and alias matching: GBP1, NAIP, TLR4, NLRP3, NLRC4, TLR10
